Slc25a46 (MGI:MGI:1914703)
Organism: Mus musculus
Type: Gene Ontology causal activity model

Annotated activities:
- Slc25a46 acts causally upstream of or within mitochondrion organization (occurs in Purkinje cell; occurs in cerebellum) [mutant phenotype: PMID 28934388]
- Slc25a46 acts causally upstream of or within dendrite development (occurs in retinal ganglion cell) [mutant phenotype: PMID 28376086]
- Slc25a46 acts causally upstream of or within synapse assembly (occurs in cerebellum internal granule cell layer; occurs in glutamatergic synapse) [mutant phenotype: PMID 28376086]
- Slc25a46 acts causally upstream of or within mitochondrion organization (occurs in Purkinje cell) [mutant phenotype: PMID 28376086]
- Slc25a46 acts causally upstream of or within myelination in peripheral nervous system [mutant phenotype: PMID 28934388]
- Slc25a46 acts causally upstream of or within cerebellar Purkinje cell differentiation [mutant phenotype: PMID 28934388]
- Slc25a46 acts causally upstream of or within autophagy of mitochondrion [mutant phenotype: PMID 28934388]
- Slc25a46 acts causally upstream of or within dendrite development (occurs in Purkinje cell; occurs in cerebellum) [mutant phenotype: PMID 28934388]
- Slc25a46 acts causally upstream of or within optic nerve development [mutant phenotype: PMID 28934388]
- Slc25a46 acts causally upstream of or within synapse assembly (occurs in glutamatergic synapse; occurs in cerebellum molecular layer) [mutant phenotype: PMID 28376086]
- Slc25a46 acts causally upstream of or within mitochondrial transport (occurs in cerebellum; occurs in neuron) [mutant phenotype: PMID 28934388]
- Slc25a46 acts causally upstream of or within mitochondrion organization [mutant phenotype: PMID 28376083]
- Slc25a46 acts causally upstream of or within peripheral nervous system neuron axonogenesis [mutant phenotype: PMID 28934388]
- Slc25a46 acts causally upstream of or within nerve development [sequence orthology: PMID 28376083]
- Slc25a46 acts causally upstream of or within dendrite development (occurs in Purkinje cell) [mutant phenotype: PMID 28376086]
- Slc25a46 acts causally upstream of or within locomotion involved in locomotory behavior [mutant phenotype: PMID 28934388]
Other statements:
- Slc25a46 (located in mitochondrial outer membrane (part of cerebellum)) [direct assay: PMID 28376086]
- Slc25a46 (located in mitochondrion (part of cerebellum)) [direct assay: PMID 28376086]
- Slc25a46 (located in mitochondrion (part of spinal cord)) [direct assay: PMID 28376086]
- Slc25a46 (located in mitochondrion (part of telencephalon)) [direct assay: PMID 28376086]
- Slc25a46 (located in mitochondrion) [sequence orthology: PMID 28376083]